Pathway figure: Alzheimer’s Disease: New Concepts on the Role of Autoimmunity and NLRP3 Inflammasome in the Pathogenesis of the Disease
Paper: Alzheimer’s Disease: New Concepts on the Role of Autoimmunity and NLRP3 Inflammasome in the Pathogenesis of the Disease. Cinzia Severini, et al. Curr Neuropharmacol. 2021 Apr;19(4):498-512. PMC8206463, F1
Candidate Homo sapiens genes, from OCR of the figure and alias matching: TLR4, CLIC1, CLIC2, CLIC3, CLIC4, CLIC5, CLIC6, NLRP3, STS, PYCARD, ATP8A2, P2RX7, IL18

Caption: Schematic illustration indicating the role of the microglial NLRP3 inflammasome in Alzheimer’s disease. Soluble or fibrillar Aβ triggers the activation of NLRP3 inflammasome via TLR4- NF-κB pathway or P2X7 receptor. The NLRP3 inflammasome assembly also requires K+ and Cl- efflux. NLRP3 inflammasome activation induces increased synthesis of pro-IL-1β and pro-IL-18 and activates caspase-1. The proteolytic caspase-1 processes the inactive IL pro-forms into their mature pro-inflammatory active forms. Once secreted, IL-1β and IL-18 promote the pyroptotic death of neurons. (A higher resolution / colour version of this figure is available in the electronic copy of the article).
